Relations of Homo sapiens indole-3-acetate in Recon X, through Pathway Commons
The pairs below are inferred automatically from reactions and complexes. Any citations are for those, not for the pair itself.

indole-3-acetate is produced from indol-3-ylacetaldehyde [PMID 6377948, 9884322, 18983992, 18983993].
indole-3-acetate is used to produce S-adenosyl-L-homocysteine [PMID 8527006].
indole-3-acetate reacts with S-adenosyl-L-methionine [PMID 8527006].